# SKN7 regulon

Organism: Candida glabrata CBS138
Source: YEASTRACT+
Targets: 70 genes: 2 with DNA binding evidence, 70 with expression evidence, 2 with both
Sign: positive means that the factor raises the gene's expression

ChIP (direct evidence; PMID 21156173). Strain CBS138. Condition: H2O2. Genes bound (2):
GPX2, TRR2

RT-PCR - wt vs TF mutant (indirect evidence; PMID 19693686). Strain CBS138. Condition: H2O2. Genes positively regulated (4):
TRR1, CAGL0G07271g, CTA1, TRX2

Microarray analysis - wt vs TF mutant (indirect evidence; PMID 21156173). Strain CBS138. Condition: Menadione. Genes positively regulated (26):
ADI1, ALD4, APQ12, AQY1, BNA3, CAGL0G06402g, CAGL0M13541g, COG6, CYT1, ERG8, FBP26, HFD1, IDP1, IRC5, MTQ2, PYC1, REH1, RHO4, RIP1, RML2, SCM4, SPO72, STR3, SUE1, TOS8,
VPS24

Microarray analysis - wt vs TF mutant (indirect evidence; PMID 21156173). Strain CBS138. Condition: O2-. Genes positively regulated (11):
CAGL0C04873g, CAGL0H00660g, CAGL0I02882g, CAGL0M14047g, GPX2, GRX7, OAZ1, PYC1, SMD2, TRR2, TSA1

RT-PCR - wt vs TF mutant (indirect evidence; PMID 25586543). Strain CBS138. Condition: H2O2. Genes positively regulated (1):
EPA2

GFP - wt vs TF mutant (indirect evidence; PMID 31654781). Strain BG14. Condition: Oxidative stress (SC + 5 mM H2O2). Genes positively regulated (2):
CAGL0L05258g, TSA1

GFP - wt vs TF mutant (indirect evidence; PMID 37105080). Strain BG14. Condition: SC medium. Genes positively regulated (1):
TRR2

GFP - wt vs TF mutant (indirect evidence; PMID 37105080). Strain BG14. Condition: SC medium + 5mM H2O2. Genes positively regulated (2):
TRR2, TRX2

GFP - wt vs TF mutant (indirect evidence; PMID 37105080). Strain BG14. Condition: SC medium + 30microM menadione (oxidative stress). Genes positively regulated (2):
TRR2, TRX2

GFP - wt vs TF mutant (indirect evidence; PMID 37105080). Strain BG14. Condition: SC medium+ 300microM cumene hydroperoxide (oxidative stress). Genes positively regulated (1):
TRR2

GFP - wt vs TF mutant (indirect evidence; PMID 37105080). Strain BG14. Condition: SC medium+ 300microM t-butyl hydroperoxide (oxidative stress). Genes positively regulated (1):
TRX2

Microarray analysis - wt vs TF mutant (indirect evidence; PMID 21156173). Strain CBS138. Condition: H2O2. Genes positively regulated (43):
ACP1, AHP1, TRR1, CAGL0C04873g, CAGL0G07271g, CAGL0H00660g, CAGL0I02574g, CAGL0I02882g, CAGL0K12958g, CAGL0M14047g, CCP1, CIR1, CPR6, CTA1, ECM4, GCY1, GDB1, GLO1, GLR1, GPX2, GRE2(B), GRE3, GRX7, HEM15, HSP10,
HSP31, HSP78, MAS1, MRP10, OAZ1, OPI3, PEP4, PKH2, PYC1, RIB4, SCS7, SMD2, TRR2, TRX2, TSA1, UFD1, VPS27, ZWF1

Systematic name: CAGL0F09097g
